Organism: Bacillus cereus (strain G9842)

Sub-pathway: N-formimidoyl-L-glutamate from L-histidine
Step 1 of 3: Histidine ammonia-lyase, gene hutH (BCG9842_B1556), UniProt B7ISJ2, EC 4.3.1.3
  L-histidine = trans-urocanate + NH4(+) [RHEA:21232]
  Location: Cytoplasm
  Evidence for the pathway: by sequence model
Step 2 of 3: Urocanate hydratase, gene hutU (BCG9842_B1557), UniProt B7ISJ1, EC 4.2.1.49
  4-imidazolone-5-propanoate = trans-urocanate + H2O [RHEA:13101]
  Cofactors: NAD(+)
  Location: Cytoplasm
  Function: Catalyzes the conversion of urocanate to 4-imidazolone-5-propionate.
  Evidence for the pathway: by sequence model
Step 3 of 3: Imidazolonepropionase, gene hutI (BCG9842_B1558), UniProt B7ISJ0, EC 3.5.2.7
  4-imidazolone-5-propanoate + H2O = N-formimidoyl-L-glutamate [RHEA:23660]
  Cofactors: Zn(2+), Fe(3+)
  Location: Cytoplasm
  Evidence for the pathway: by sequence model

Pathway: L-histidine degradation into L-glutamate (amino-acid degradation) in Bacillus cereus (strain G9842).
